Organisms with evidence: Actinidia chinensis, Actinidia deliciosa, Actinidia eriantha, Clarkia breweri
Source: MetaCyc

Reaction steps:
1. acetyl-CoA + butan-1-ol => butyl acetate + coenzyme A (EC 2.3.1.84)
   enzyme: acetyl-CoA:butanol O-acetyltransferase [Actinidia eriantha], encoded by AT9 (A0A068BIF1)
   enzyme: butanol acetyltransferase [Saccharomyces cerevisiae], encoded by ATF1 (YOR377W); located in membrane
   enzyme: alcohol acyltransferase, gene not recorded
   enzyme: alcohol acyltransferase [Actinidia deliciosa], encoded by AT17
2. benzoyl-CoA + benzyl alcohol => benzylbenzoate + coenzyme A (EC 2.3.1.196)
   enzyme: benzoyl-CoA:benzyl alcohol benzoyltransferase, gene not recorded (protein benzoyl-CoA:alcohol benzoyltransferase)
   enzyme: benzoyl-coenzyme A:benzyl alcohol benzoyltransferase, gene not recorded; inhibited by Zn2+, Ca2+, Co2+, Mg2+, Cu2+
   enzyme: benzoyl-coenzyme A:benzyl alcohol benzoyltransferase [Clarkia breweri], encoded by BEBT
   enzyme: benzoyl-coenzyme A:benzyl alcohol benzoyltransferase [Petunia x hybrida], encoded by BPBT
   enzyme: benzoyl-coenzyme A:benzyl alcohol benzoyltransferase [Actinidia chinensis], encoded by AT16
3. benzoyl-CoA + butan-1-ol => butyl benzoate + coenzyme A (EC 2.3.1.84)
   enzyme: benzoyl-CoA:butanol benzoyltransferase, gene not recorded (protein benzoyl-CoA:alcohol benzoyltransferase)
   enzyme: benzoyl-CoA:butanol O-butyltransferase [Actinidia deliciosa], encoded by AT1 (A0A068BGA5)
   enzyme: benzoyl-CoA:butanol benzoyltransferase [Actinidia chinensis], encoded by AT16
4. propanoyl-CoA + butan-1-ol => butyl propanoate + coenzyme A (EC 2.3.1.84)
   enzyme: propanoyl-CoA:butanol O-propanoyltransferase [Actinidia eriantha], encoded by AT9 (A0A068BIF1)
5. acetyl-CoA + propan-1-ol => propyl acetate + coenzyme A (EC 2.3.1.84)
   enzyme: acetyl-CoA:propanol O-acetyltransferase [Actinidia eriantha], encoded by AT9 (A0A068BIF1)
6. propanoyl-CoA + ethanol => ethyl propanoate + coenzyme A (EC 2.3.1.84)
   enzyme: propanoyl-CoA:ethanol O-propanoyltransferase [Actinidia eriantha], encoded by AT9 (A0A068BIF1)
7. benzoyl-CoA + propan-1-ol => propyl benzoate + coenzyme A (EC 2.3.1.84)
   enzyme: benzoyl-CoA:propanol benzoyltransferase, gene not recorded (protein benzoyl-CoA:alcohol benzoyltransferase)
   enzyme: benzoyl-CoA:propanol benzoyltransferase [Actinidia chinensis], encoded by AT16

Genes (7): AT9, ATF1, AT17, BEBT, BPBT, AT16, AT1

The pathway described above is: volatile esters biosynthesis (during fruit ripening)

Identifier: PWY-6801
Synonyms: ethylene-stimulated fruit ester biosynthesis
Pathway class: Metabolic Clusters; Phenylpropanoid Derivative Biosynthesis
Expected taxonomic range: Viridiplantae
Expected taxonomic range: Viridiplantae
References: PMID 20189207, 21450321, 9177311

Summary:
The plant hormone ethylene plays an important role in the fruit ripening stages of climacteric fruits. It triggers the formation of complex sets of flavor and aroma volatiles at specific stages of fruit ripening [PMID 9177311]. In kiwi fruits, volatile esters are formed by the action of acyltransferases belonging to BAHD (benzyl alcohol-acetyl-, anthocyanin-O-hydroxy-cinnamoyl-, anthranilate-N-hydroxycinnamoyl/benzoyl-, deacetyl-vindoline) superfamily. The BAHD proteins use Coenzyme A (CoA)-thioesters as acyl donors, and one sub group of alcohol acyltransferases produce volatile esters that are associated with fruity aroma. The alcohol acylation of ripening specific acyltransferases was molecularly analyzed [PMID 21450321].

The fruit ester profiles of the kiwifruit cultivars reach peak levels at the soft end of their eating firmness stage [PMID 9177311]. Methylsulfanyl alkanoate and benzoate esters are part of the volatile profiles of kiwifruit [PMID 20189207]. ethanol is the major alcohol detected in kiwi cultivars and nearly 50% of volatile esters are ethyl esters.

About this pathway The changes of volatile profiles in response to ethylene is well researched, and the above pathway documents the volatile ester formation during specific fruit ripening stages. The substrate preferences of the alcohol acyltransferase (AAT) was analyzed and found to be variable in the AAT transcripts of kiwifruit. AT16 possessed benzoyl-CoA:alcohol O-acyltransferase activity and AT9 has an acetyl-CoA:alcohol O-acyltransferase activity. Although ethanol is the main alcohol in ripe kiwifruit, AT16 and AT9 were more reactive with n-butanol as compared to ethanol [PMID 21450321].
